New molecularly targeted therapies for lung cancer
New molecularly targeted therapies for lung cancer. Sophie Sun, et al. J Clin Invest. 2007 Oct 1;117(10):2740-2750. PMC1994616, F2

Hedgehog (HH), Notch, and Wnt signaling are key stem cell self-renewal pathways that are deregulated in lung cancer and thus represent potential therapeutic targets (i). Agents inhibiting the hedgehog pathway include monoclonal antibodies against HH ligand and cyclopamine, which is a small molecule inhibitor of smoothened (SMO). Monoclonal antibodies against Wnt ligand and frizzled (FZD) receptor and inhibitors of protein complexes mediating Wnt signaling, such as Wnt-FZD or β-catenin–transcription factor (β-Cat-TCF), are examples of ways of targeting the Wnt pathway. Strategies of blocking or silencing Notch signaling can be either selective, such as the targeting of individual Notch receptors with antisense or monoclonal antibodies, or nonselective, such as the use of soluble receptor decoys that sequester Notch ligands or γ-secretase inhibitors. Solid and dashed arrows represent multiple components of these pathways that, for simplicity, are not detailed here. These components also represent potential therapeutic targets. Other methods of targeting cancer stem cells include immunotherapy-based approaches against antigens present on cancer stem cells (ii); targeting cancer stem cell mechanisms of resistance to cytotoxic therapy by inhibiting DNA repair enzymes such as the checkpoint kinases (Chk1, Chk2) (iii); targeting stem cell–specific survival mechanisms with telomerase inhibitors (GRN163L) (iv); and inducing stem cell differentiation with soluble factors such as bone morphogenetic proteins (BMPs) (v). GLI, glioma-associated oncogene; GLIACT, active form of GLI; GLIREP, repressor form of GLI; NICD, Notch intracellular domain; CSL, CBF1, suppressor of hairless, Lag-1; TACE, TNF-α–converting enzyme; ADAM10, a disintegrin and metalloprotease domain 10; PTCH, patched homolog; GSK3β, glycogen synthase kinase 3β; CSK1α, cyclin-suppressing kinase 1; DSH, dishevelled.

Automatic matches of the figure's words to Homo sapiens gene names (unchecked): SMO, ADAM10, APC
